RHEA:13309: vanillin dehydrogenase

Enzyme classification: EC 1.2.1.67, vanillin dehydrogenase
Equation: vanillin + NAD(+) + H2O = vanillate + NADH + 2 H(+)
Participants:
- vanillin: CHEBI:18346; formula C8H8O3, charge 0; SMILES COc1cc(C=O)ccc1O
- NAD(+) [NAD(1−)]: CHEBI:57540; formula C21H26N7O14P2, charge -1; SMILES NC(=O)c1ccc[n+]([C@@H]2O[C@H](COP(=O)([O-])OP(=O)([O-])OC[C@H]3O[C@@H](n4cnc5c(N)ncnc54)[C@H](O)[C@@H]3O)[C@@H](O)[C@H]2O)c1
- H2O [water]: CHEBI:15377; formula H2O, charge 0; SMILES O
- vanillate: CHEBI:16632; formula C8H7O4, charge -1; SMILES COc1cc(C(=O)[O-])ccc1O
- NADH [NADH(2−)]: CHEBI:57945; formula C21H27N7O14P2, charge -2; SMILES NC(=O)C1=CN([C@@H]2O[C@H](COP(=O)([O-])OP(=O)([O-])OC[C@H]3O[C@@H](n4cnc5c(N)ncnc54)[C@H](O)[C@@H]3O)[C@@H](O)[C@H]2O)C=CC1
- 2 x H(+) [hydron]: CHEBI:15378; formula H, charge 1; SMILES [H+]
Reaction SMILES (left to right): [H]C(=O)C1=CC(OC)=C(O)C=C1.NC(=O)C1=CC=C[N+]([C@@H]2O[C@H](COP(=O)([O-])OP(=O)([O-])OC[C@H]3O[C@@H](N4C=NC5=C4N=CN=C5N)[C@H](O)[C@@H]3O)[C@@H](O)[C@H]2O)=C1.[H]O[H]>>COC1=CC(C(=O)[O-])=CC=C1O.NC(=O)C1=CN([C@@H]2O[C@H](COP(=O)([O-])OP(=O)([O-])OC[C@H]3O[C@@H](N4C=NC5=C4N=CN=C5N)[C@H](O)[C@@H]3O)[C@@H](O)[C@H]2O)C=CC1.[H+].[H+]
Status: approved, chemically balanced.
Gene Ontology function: GO:0050608 vanillin dehydrogenase (NAD+) activity
Cross-references: MetaCyc 1.2.1.67-RXN; KEGG R05699
Specific form of: an aromatic aldehyde + NAD(+) + H2O = an aromatic carboxylate + NADH + 2 H(+) (RHEA:11804)

Enzymes curated in Swiss-Prot (6 proteins, 6 organisms):
- Amycolatopsis sp. (strain ATCC 39116 / 75iv2): vdh, Vanillin dehydrogenase (K9UV87; physiological direction left-to-right; experimental; PMID:23064333)
- Bacillus subtilis (strain 168): yfmT, Benzaldehyde dehydrogenase YfmT (O06478; experimental; PMID:26658822)
- Corynebacterium glutamicum (strain ATCC 13032 / DSM 20300 / JCM 1318 / BCRC 11384 / CCUG 27702 / LMG 3730 / NBRC 12168 / NCIMB 10025 / NRRL B-2784 / 534): vdh, Vanillin dehydrogenase (Q8NMB0; physiological direction left-to-right; experimental; PMID:25622822)
- Pseudomonas sp. (strain HR199 / DSM 7063): vdh, Vanillin dehydrogenase (O05619; experimental; PMID:9098058)
- Rhodococcus jostii (strain RHA1): vdh, Vanillin dehydrogenase (Q0SCE7; experimental; PMID:22057861)
- Pseudomonas fluorescens: vdh, Vanillin dehydrogenase (O69763)

Literature: PMID:9098058, PMID:25622822, PMID:6870241
